GabR - Comamonadaceae
Comamonadaceae, RegPrecise 3

Biological process: Gamma-aminobutyrate utilization
Effector: Gamma-aminobutyric acid
Regulator family: GntR/MocR
Regulator type: Transcription factor
Genomes: Rhodoferax ferrireducens DSM 15236 (7 genes); Polaromonas naphthalenivorans CJ2 (7 genes); Delftia acidovorans SPH-1 (2 genes)
Most common sites: AGTGGCAC-(15)-ACCGGCCC-(7)-GAACCAAT, AGTGGCAC-(15)-AATGGCAC-(7)-GACCCAAT, ATTGGCAC-(16)-GATGGCTC-(8)-GAACCAAT

Regulated gene orthologs, most conserved first:
- puuD (Gamma-glutamyl-gamma-aminobutyrate hydrolase (EC 3.5.1.94)): 2 of 3 genomes (Rfer_0349, Pnap_2865)
- puuA (Gamma-glutamyl-putrescine synthetase (EC 6.3.1.11)): 2 of 3 genomes (Rfer_0350, Pnap_2864)
- gatP (Gamma-aminobutyrate transaminase (EC 2.6.1.96)): 2 of 3 genomes (Rfer_0351, Pnap_2863)
- puuO (Predicted putrescine ABC transporter, periplasmic binding protein): 2 of 3 genomes (Rfer_0352, Pnap_2862)
- puuL (Predicted putrescine ABC transporter, ATP-binding protein): 2 of 3 genomes (Rfer_0353, Pnap_2861)
- puuM (Predicted putrescine ABC transporter, permease component): 2 of 3 genomes (Rfer_0354, Pnap_2860)
- puuN (Predicted putrescine ABC transporter, permease component): 2 of 3 genomes (Rfer_0355, Pnap_2859)
- gabT (Gamma-aminobutyrate:alpha-ketoglutarate aminotransferase (EC 2.6.1.19)): 1 of 3 genomes (Daci_5049)
- gabD (Succinate-semialdehyde dehydrogenase [NADP+] (EC 1.2.1.16)): 1 of 3 genomes (Daci_5050)
